A KEGG ortholog group

[Diseases]
- 3M syndrome (H00509)

[Functional classification]
- KEGG Orthology (KO) > Brite Hierarchies > Protein families: genetic information processing > Chromosome and associated proteins
- Chromosome and associated proteins > Eukaryotic type > Centrosome formation proteins > 3M complex

This ortholog is obscurin-like protein 1.
KEGG ortholog K19574
Symbol: OBSL1

[Genes in model organisms]
- Homo sapiens (human): OBSL1
- Mus musculus (house mouse): Obsl1
- Rattus norvegicus (rat): Obsl1
- Danio rerio (zebrafish): obsl1b, obsl1a

[References]
- Litterman N et al. An OBSL1-Cul7Fbxw8 ubiquitin ligase signaling mechanism regulates Golgi morphology and dendrite patterning. PLoS Biol 9:e1001060 (2011) doi:10.1371/journal.pbio.1001060
- Yan J et al. The 3M complex maintains microtubule and genome integrity. Mol Cell 54:791-804 (2014) doi:10.1016/j.molcel.2014.03.047
